Organism: Streptococcus mutans serotype c (strain ATCC 700610 / UA159)

Sub-pathway: D-alanine from L-alanine
Step 1 of 1: Alanine racemase, gene alr (SMU_1834), UniProt Q8DSF4, EC 5.1.1.1
  L-alanine = D-alanine [RHEA:20249]
  Cofactors: pyridoxal 5'-phosphate
  Function: Catalyzes the interconversion of L-alanine and D-alanine. May also act on other amino acids.
  Evidence for the pathway: by sequence model

Pathway: D-alanine biosynthesis (amino-acid biosynthesis) in Streptococcus mutans serotype c (strain ATCC 700610 / UA159).
